# mbtps1, membrane-bound transcription factor peptidase, site 1 (Danio rerio)

Lipid-related gene in the LIPID MAPS Proteome Database (LMP011569). Gene ID 326710. UniProt Q6X1U1.

Synonyms: s1p; wu:fe06e05
GO function: endopeptidase activity (ISS); serine-type endopeptidase activity (IBA)
GO process: cartilage development (IMP); lipid metabolic process (IMP); liver development (IMP); proteolysis (IBA)
GO component: Golgi apparatus (IBA)
Domains: Peptidase S8, subtilisin, His-active site; Peptidase S8, subtilisin, Ser-active site; Peptidase S8, subtilisin-related; Peptidase S8/S53 domain